Operon: yahN
Organism: Escherichia coli K-12 MG1655
Source: RegulonDB 14.5
Location: 345666-346337, reverse strand
Promoter sequences: the transcription start is the capital letter

Genes in order:
1. yahN (b0328): putative amino acid exporter YahN

Transcription units:
- yahN; activated by CRP-cyclic-AMP. Weak evidence.
